UDP-glucosyltransferase 71C4 controls the flux of phenylpropanoid metabolism to shape cotton seed development
UDP-glucosyltransferase 71C4 controls the flux of phenylpropanoid metabolism to shape cotton seed development. Yiwen Cao, et al. Plant Commun. 2024 Aug 12;5(8):100938. PMC11369780, F7

Working model of seed-size regulation by UGT71C4.(A) When UGT71C4 is overexpressed, it exhibits glucosyltransferase activity that transforms flavonoids into flavonoid glycosides, and metabolic flux is directed toward the flavonoid metabolic pathway.(B) When UGT71C4 function is lost, metabolic flux is directed away from flavonoid metabolism and toward lignin metabolism.(C) When UGT71C4-OE increases the metabolic flux from basic phenylpropane metabolism to flavonoid metabolism, the expression of core flavonoid synthesis enzymes increases significantly; appropriate flavonoids accumulate in ovules to promote cell growth and development; and the expression of genes related to cell differentiation and proliferation is advantageously regulated. These changes ultimately increase seed length and width and hence the yield. In UGT71C4-KO ovules, greater metabolic flux is directed from basal phenylpropane metabolism to lignin metabolism, which results in greater synthesis of lignin monomers and intermediates; significantly increased expression of related core enzymes; induction of genes related to lignin synthesis; and significant accumulation of lignin in the ovules. This in turn results in lignification of the cell wall, reduced cell ductility, and hence constrained seed development
